MNXR174629: Mg2+-ATPase

Reaction: H(+) [side 1] + ADP [side 1] + PC(20:1(11Z)/18:3(9Z,12Z,15Z)) [side 2] + phosphate [side 1] = ATP [side 1] + PC(20:1(11Z)/18:3(9Z,12Z,15Z)) [side 1] + H2O [side 1]
Mass and charge balanced. Transport between compartments.
Compounds:
- H(+) (MNXM1; mnx:PROTON), H, charge 1, SMILES [H+]
- ADP (MNXM40333; chebi:456216), C10H12N5O10P2, charge -3, SMILES NC1=NC=NC2=C1N=CN2[C@@H]1O[C@H](COP(=O)([O-])OP(=O)([O-])[O-])[C@@H](O)[C@H]1O
- PC(20:1(11Z)/18:3(9Z,12Z,15Z)) (MNXM70025; chebi:89102), C46H84NO8P, charge 0, SMILES CC/C=C\C/C=C\C/C=C\CCCCCCCC(=O)O[C@H](COC(=O)CCCCCCCCC/C=C\CCCCCCCC)COP(=O)([O-])OCC[N+](C)(C)C
- phosphate (MNXM9; chebi:43474), HO4P, charge -2, SMILES [H]OP(=O)([O-])[O-]
- ATP (MNXM3; chebi:30616), C10H12N5O13P3, charge -4, SMILES NC1=NC=NC2=C1N=CN2[C@@H]1O[C@H](COP(=O)([O-])OP(=O)([O-])OP(=O)([O-])[O-])[C@@H](O)[C@H]1O
- H2O (WATER; mnx:WATER), H2O, charge 0, SMILES [H]O[H]
EC numbers: 3.6.3.1 (Transferred entry: 7.6.2.1)

The same reaction in each source database:
- ModelSEED rxn18302 (Mg2+-ATPase; 3.6.3.1-RXN.ce.metaexp.CPD-8374_CPD-8374; ATP phosphohydrolase (phospholipid-flipping); aminophospholipid-transporting ATPase; flippase; phospholipid-translocating ATPase): H2O [inside] + ATP [inside] + 1-(11Z-eicosenoyl)-2-(9Z,12Z,15Z-octadecatrienoyl)-sn-glycero-3-phosphocholine [inside] = ADP [inside] + Phosphate [inside] + H+ [inside] + 1-(11Z-eicosenoyl)-2-(9Z,12Z,15Z-octadecatrienoyl)-sn-glycero-3-phosphocholine [outside]
